Pathway figure: Identification of triazinoindol-benzimidazolones as nanomolar inhibitors of the Mycobacterium tuberculosis enzyme TDP-6-deoxy-D-xylo-4-hexopyranosid-4-ulose 3,5-epimerase (RmlC)
Paper: Identification of triazinoindol-benzimidazolones as nanomolar inhibitors of the Mycobacterium tuberculosis enzyme TDP-6-deoxy-D-xylo-4-hexopyranosid-4-ulose 3,5-epimerase (RmlC). Sharmila Sivendran, et al. Bioorg Med Chem. ;18(2):896. PMC2818544, Figure 1

Caption: The linker region being targeted in this work is shown in the lower center region of the figure and the rhamnosyl biosynthetic pathway is shown in the lower right hand region of the figure. The two enzymes, RmlC and RmlD, which were screened for inhibitors herein, are shown in the boxed region of the rhamnosyl biosynthetic pathway.
